OAZ1 (SGD:S000005973)
GO-CAM causal activity model. Organism: Saccharomyces cerevisiae S288C.

Annotated activities:
- OAZ1 acts in negative regulation of translational frameshifting [mutant phenotype: PMID 21900894]
- OAZ1 acts in regulation of proteasomal protein catabolic process [direct assay: PMID 18089576]
- OAZ1 has ornithine decarboxylase inhibitor activity [direct assay: PMID 15538383]
Other statements:
- OAZ1 (located in cytoplasm) [curator inference: PMID 15538383]